Published model iJS747: Teichoic acid biosynthesis
Organism: Geobacter sulfurreducens PCA
1 reaction and 1 gene.
The model file names no subsystems; reactions are grouped by the subsystem or pathway that their identifiers have in BiGG, VMH, KEGG or MetaCyc, so a group may be only a fragment of its pathway.

1. trans-hexaprenyltranstransferase, EC 2.5.1.-
   hexdp + ipdp => hepdp + ppi  (cytoplasm)
   Genes: GSU1317